Ligand: AVP
Organism: Homo sapiens
Protein name: Vasopressin-neurophysin 2-copeptin

Receptors in cell-cell communication lists:
- AVPR1A (Vasopressin V1a receptor): listed by Baccin 2019 (via LIANA), CellChatDB (via LIANA), CellChatDB v2, CellPhoneDB (via LIANA), CellPhoneDB v5, CellTalkDB, Cellinker (via LIANA), ConnectomeDB2025, EMBRACE (via LIANA), Guide to Pharmacology (via LIANA), HPMR (via LIANA), ICELLNET v2, LIANA consensus, LRdb, NicheNet v1, NicheNet v2, OmniPath ligrecextra, Pavlicev 2017, Qiao 2014, Ramilowski 2015, connectomeDB2020, iTALK; AVP signalling; secreted signaling; KEGG: hsa04080; Signaling by Vasopressin; ligand-receptor; GPCR; secreted ligand; literature supported; stimulation; PMID 10858434, 1560825, 8106369, 9884074, 9334232, 10780976, 9322919, 12446593, 9459574, 15084136, 9264324, 10866830, 9864265, 10519430, 16158071
- AVPR2 (Vasopressin V2 receptor): listed by Baccin 2019 (via LIANA), CellCall (via LIANA), CellChatDB (via LIANA), CellChatDB v2, CellPhoneDB (via LIANA), CellPhoneDB v5, CellTalkDB, Cellinker (via LIANA), ConnectomeDB2025, EMBRACE (via LIANA), Guide to Pharmacology (via LIANA), HPMR (via LIANA), ICELLNET v2, LIANA consensus, LRdb, NicheNet v1, NicheNet v2, OmniPath ligrecextra, Qiao 2014, Ramilowski 2015, connectomeDB2020, iTALK; AVP signalling; secreted signaling; KEGG: hsa04080; Signaling by Vasopressin; ligand-receptor; GPCR; secreted ligand; literature supported; stimulation; PMID 32360346, 9884074, 11857925, 10780976, 9322919, 12446593, 9459574, 15084136, 9264324, 9864265, 10519430, 7774575, 11012895, 16158071, 1560825, 36054364, 33664408, 33742150, 34020960, 10644689
- AVPR1B (Vasopressin V1b receptor): listed by Baccin 2019 (via LIANA), CellChatDB (via LIANA), CellChatDB v2, CellPhoneDB (via LIANA), CellPhoneDB v5, CellTalkDB, Cellinker (via LIANA), ConnectomeDB2025, Guide to Pharmacology (via LIANA), HPMR (via LIANA), ICELLNET v2, LIANA consensus, LRdb, NicheNet v1, NicheNet v2, OmniPath ligrecextra, Pavlicev 2017, Qiao 2014, Ramilowski 2015, connectomeDB2020, iTALK; AVP signalling; secreted signaling; KEGG: hsa04080; Signaling by Vasopressin; ligand-receptor; GPCR; secreted ligand; literature supported; stimulation; PMID 10858434, 7929452, 9884074, 10780976, 9322919, 12446593, 9459574, 15084136, 9264324, 9864265, 10519430, 16158071
- OXTR (Oxytocin receptor): listed by Baccin 2019 (via LIANA), CellPhoneDB (via LIANA), CellPhoneDB v5, CellTalkDB, ConnectomeDB2025, EMBRACE (via LIANA), Guide to Pharmacology (via LIANA), ICELLNET v2, LIANA consensus, LRdb, NicheNet v1, NicheNet v2, OmniPath ligrecextra, Pavlicev 2017, Qiao 2014, Ramilowski 2015, connectomeDB2020, iTALK; Signaling by Vasopressin; ligand-receptor; secreted ligand; literature supported; stimulation; PMID 10858434, 12446593, 15084136, 10519430, 7774575, 11337500, 16158071, 7475979, 8955347, 7921229
- ADCYAP1R1 (Pituitary adenylate cyclase-activating polypeptide type I receptor): listed by CellTalkDB, LIANA consensus, LRdb, NicheNet v1, OmniPath ligrecextra; predicted; PMID 32196115
- ADRB2 (Beta-2 adrenergic receptor): listed by CellTalkDB, LIANA consensus, LRdb, NicheNet v1, OmniPath ligrecextra; predicted; PMID 32196115
- ADRB3 (Beta-3 adrenergic receptor): listed by CellTalkDB, LIANA consensus, LRdb, NicheNet v1, OmniPath ligrecextra; predicted; PMID 32196115
- GPR20 (G protein-coupled receptor 20): listed by CellTalkDB, LIANA consensus, LRdb, NicheNet v1, OmniPath ligrecextra; predicted; PMID 32196115
- GPR84 (G protein-coupled receptor 84): listed by CellTalkDB, LIANA consensus, LRdb, NicheNet v1, OmniPath ligrecextra; predicted; PMID 32196115
- LDLR (Low-density lipoprotein receptor): listed by CellTalkDB, LIANA consensus, LRdb, NicheNet v1, OmniPath ligrecextra; predicted; PMID 32196115
- LRP2 (Low-density lipoprotein receptor-related protein 2): listed by CellTalkDB, LIANA consensus, LRdb, NicheNet v1, OmniPath ligrecextra; predicted; PMID 32196115
- PTH1R (Parathyroid hormone/parathyroid hormone-related peptide receptor): listed by CellTalkDB, LIANA consensus, LRdb, NicheNet v1, OmniPath ligrecextra; predicted; PMID 32196115
- RAMP2 (Receptor activity-modifying protein 2): listed by CellTalkDB, LIANA consensus, LRdb, NicheNet v1, OmniPath ligrecextra; predicted; PMID 32196115
- RAMP3 (Receptor activity-modifying protein 3): listed by CellTalkDB, LIANA consensus, LRdb, NicheNet v1, OmniPath ligrecextra; predicted; PMID 32196115
- TSHR (Thyrotropin receptor): listed by CellTalkDB, LIANA consensus, LRdb, NicheNet v1, OmniPath ligrecextra; predicted; PMID 32196115
- VIPR1 (Vasoactive intestinal polypeptide receptor 1): listed by CellTalkDB, LIANA consensus, LRdb, NicheNet v1, OmniPath ligrecextra; predicted; PMID 32196115
- ADORA2A (Adenosine receptor A2a): listed by NicheNet v1; predicted
- ADORA2B (Adenosine receptor A2b): listed by NicheNet v1; predicted
- ADRA1A (Alpha-1A adrenergic receptor): listed by NicheNet v1; predicted
- ADRA1B (Alpha-1B adrenergic receptor): listed by NicheNet v1; predicted
- ADRA1D (Alpha-1D adrenergic receptor): listed by NicheNet v1; predicted
- ADRB1 (Beta-1 adrenergic receptor): listed by NicheNet v1; predicted
- AGTR1 (Type-1 angiotensin II receptor): listed by NicheNet v1; predicted
- AQP2 (Aquaporin-2): listed by NicheNet v2
- BDKRB1 (B1 bradykinin receptor): listed by NicheNet v1; predicted
- BDKRB2 (B2 bradykinin receptor): listed by NicheNet v1; predicted
- CALCR (Calcitonin receptor): listed by NicheNet v1; predicted
- CALCRL (Calcitonin gene-related peptide type 1 receptor): listed by NicheNet v1; predicted
- CASR (Extracellular calcium-sensing receptor): listed by NicheNet v1; predicted
- CCKAR (Cholecystokinin receptor type A): listed by NicheNet v1; predicted
- CCKBR (Gastrin/cholecystokinin type B receptor): listed by NicheNet v1; predicted
- CD3D (T-cell surface glycoprotein CD3 delta chain): listed by NicheNet v1; predicted
- CD3G (T-cell surface glycoprotein CD3 gamma chain): listed by NicheNet v1; predicted
- CD4 (T-cell surface glycoprotein CD4): listed by NicheNet v1; predicted
- CFTR (Cystic fibrosis transmembrane conductance regulator): listed by NicheNet v1; predicted
- CHRM1 (Muscarinic acetylcholine receptor M1): listed by NicheNet v1; predicted
- CHRM2 (Muscarinic acetylcholine receptor M2): listed by NicheNet v1; predicted
- CHRM3 (Muscarinic acetylcholine receptor M3): listed by NicheNet v1; predicted
- CHRM5 (Muscarinic acetylcholine receptor M5): listed by NicheNet v1; predicted
- CRHR1 (Corticotropin-releasing hormone receptor 1): listed by NicheNet v1; predicted
- CRHR2 (Corticotropin-releasing hormone receptor 2): listed by NicheNet v1; predicted
- CYSLTR1 (Cysteinyl leukotriene receptor 1): listed by NicheNet v1; predicted
- CYSLTR2 (Cysteinyl leukotriene receptor 2): listed by NicheNet v1; predicted
- DAB2 (Disabled homolog 2): listed by NicheNet v1; predicted
- DRD1 (Dopamine receptor D1): listed by NicheNet v1; predicted
- DRD5 (Dopamine receptor D5): listed by NicheNet v1; predicted
- EDNRA (Endothelin-1 receptor): listed by NicheNet v1; predicted
- EDNRB (Endothelin receptor type B): listed by NicheNet v1; predicted
- EGFR (Epidermal growth factor receptor): listed by NicheNet v1; predicted
- F2R (Proteinase-activated receptor 1): listed by NicheNet v1; predicted
- F2RL1 (Proteinase-activated receptor 2): listed by NicheNet v1; predicted
- F2RL2 (Proteinase-activated receptor 3): listed by NicheNet v1; predicted
- F2RL3 (Proteinase-activated receptor 4): listed by NicheNet v1; predicted
- FFAR1 (Free fatty acid receptor 1): listed by NicheNet v1; predicted
- FFAR2 (Free fatty acid receptor 2): listed by NicheNet v1; predicted
- FFAR3 (Free fatty acid receptor 3): listed by NicheNet v1; predicted
- FPR2 (N-formyl peptide receptor 2): listed by NicheNet v1; predicted
- FSHR (Follicle-stimulating hormone receptor): listed by NicheNet v1; predicted
- FZD4 (Frizzled-4): listed by NicheNet v1; predicted
- GCGR (Glucagon receptor): listed by NicheNet v1; predicted
- GHRHR (Growth hormone-releasing hormone receptor): listed by NicheNet v1; predicted
- GHSR (Growth hormone secretagogue receptor type 1): listed by NicheNet v1; predicted
- GIPR (Gastric inhibitory polypeptide receptor): listed by NicheNet v1; predicted
- GLP1R (Glucagon-like peptide 1 receptor): listed by NicheNet v1; predicted
- GLP2R (Glucagon-like peptide 2 receptor): listed by NicheNet v1; predicted
- GNRHR (Gonadotropin-releasing hormone receptor): listed by NicheNet v1; predicted
- GPBAR1 (G protein-coupled bile acid receptor 1): listed by NicheNet v1; predicted
- GPR132 (Probable G protein-coupled receptor 132): listed by NicheNet v1; predicted
- GPR15 (G protein-coupled receptor 15): listed by NicheNet v1; predicted
- GPR150 (Probable G protein-coupled receptor 150): listed by NicheNet v1; predicted
- GPR17 (Uracil nucleotide/cysteinyl leukotriene receptor): listed by NicheNet v1; predicted
- GPR176 (G protein-coupled receptor 176): listed by NicheNet v1; predicted
- GPR25 (C-X-C chemokine receptor GPR25): listed by NicheNet v1; predicted
- GPR27 (Probable G protein-coupled receptor 27): listed by NicheNet v1; predicted
- GPR4 (G protein-coupled receptor 4): listed by NicheNet v1; predicted
- GPR45 (Probable G protein-coupled receptor 45): listed by NicheNet v1; predicted
- GPR65 (G protein-coupled receptor 65): listed by NicheNet v1; predicted
- GPR68 (G protein-coupled receptor 68): listed by NicheNet v1; predicted
- GPR83 (G protein-coupled receptor 83): listed by NicheNet v1; predicted
- GPRC6A (G protein-coupled receptor family C group 6 member A): listed by NicheNet v1; predicted
- GRM1 (Metabotropic glutamate receptor 1): listed by NicheNet v1; predicted
- GRM5 (Metabotropic glutamate receptor 5): listed by NicheNet v1; predicted
- GRPR (Gastrin-releasing peptide receptor): listed by NicheNet v1; predicted
- HCRTR1 (Orexin/Hypocretin receptor type 1): listed by NicheNet v1; predicted
- HCRTR2 (Orexin receptor type 2): listed by NicheNet v1; predicted
- HRH1 (Histamine H1 receptor): listed by NicheNet v1; predicted
- HRH2 (Histamine H2 receptor): listed by NicheNet v1; predicted
- HTR2A (5-hydroxytryptamine receptor 2A): listed by NicheNet v1; predicted
- HTR2B (5-hydroxytryptamine receptor 2B): listed by NicheNet v1; predicted
- HTR2C (5-hydroxytryptamine receptor 2C): listed by NicheNet v1; predicted
- HTR4 (5-hydroxytryptamine receptor 4): listed by NicheNet v1; predicted
- HTR6 (5-hydroxytryptamine receptor 6): listed by NicheNet v1; predicted
- HTR7 (5-hydroxytryptamine receptor 7): listed by NicheNet v1; predicted
- IGF2R (Cation-independent mannose-6-phosphate receptor): listed by NicheNet v1; predicted
- KISS1R (KiSS-1 receptor): listed by NicheNet v1; predicted
- LHCGR (Lutropin-choriogonadotropic hormone receptor): listed by NicheNet v1; predicted
- LPAR1 (Lysophosphatidic acid receptor 1): listed by NicheNet v1; predicted
- LPAR2 (Lysophosphatidic acid receptor 2): listed by NicheNet v1; predicted
- LPAR3 (Lysophosphatidic acid receptor 3): listed by NicheNet v1; predicted
- LPAR4 (Lysophosphatidic acid receptor 4): listed by NicheNet v1; predicted
- LPAR5 (Lysophosphatidic acid receptor 5): listed by NicheNet v1; predicted
- LPAR6 (Lysophosphatidic acid receptor 6): listed by NicheNet v1; predicted
- LTB4R (Leukotriene B4 receptor 1): listed by NicheNet v1; predicted
- LTB4R2 (Leukotriene B4 receptor 2): listed by NicheNet v1; predicted
- M6PR (Cation-dependent mannose-6-phosphate receptor): listed by NicheNet v1; predicted
- MC1R (Melanocyte-stimulating hormone receptor): listed by NicheNet v1; predicted
- MC2R (Adrenocorticotropic hormone receptor): listed by NicheNet v1; predicted
- MC3R (Melanocortin receptor 3): listed by NicheNet v1; predicted
- MC4R (Melanocortin receptor 4): listed by NicheNet v1; predicted
- MC5R (Melanocortin receptor 5): listed by NicheNet v1; predicted
- MCHR1 (Melanin-concentrating hormone receptor 1): listed by NicheNet v1; predicted
- NMBR (Neuromedin-B receptor): listed by NicheNet v1; predicted
- NMUR1 (Neuromedin-U receptor 1): listed by NicheNet v1; predicted
- NMUR2 (Neuromedin-U receptor 2): listed by NicheNet v1; predicted
- NPFFR1 (Neuropeptide FF receptor 1): listed by NicheNet v1; predicted
- NPFFR2 (Neuropeptide FF receptor 2): listed by NicheNet v1; predicted
- NPSR1 (Neuropeptide S receptor): listed by NicheNet v1; predicted
- NTSR1 (Neurotensin receptor type 1): listed by NicheNet v1; predicted
- NTSR2 (Neurotensin receptor type 2): listed by NicheNet v1; predicted
- OPN4 (Melanopsin): listed by NicheNet v1; predicted
- P2RY1 (P2Y purinoceptor 1): listed by NicheNet v1; predicted
- P2RY10 (Putative P2Y purinoceptor 10): listed by NicheNet v1; predicted
- P2RY2 (P2Y purinoceptor 2): listed by NicheNet v1; predicted
- P2RY6 (P2Y purinoceptor 6): listed by NicheNet v1; predicted
- PROKR1 (Prokineticin receptor 1): listed by NicheNet v1; predicted
- PROKR2 (Prokineticin receptor 2): listed by NicheNet v1; predicted
- PTAFR (Platelet-activating factor receptor): listed by NicheNet v1; predicted
- PTGDR (Prostaglandin D2 receptor): listed by NicheNet v1; predicted
- PTGER1 (Prostaglandin E2 receptor EP1 subtype): listed by NicheNet v1; predicted
- PTGER2 (Prostaglandin E2 receptor EP2 subtype): listed by NicheNet v1; predicted
- PTGER4 (Prostaglandin E2 receptor EP4 subtype): listed by NicheNet v1; predicted
- PTGFR (Prostaglandin F2-alpha receptor): listed by NicheNet v1; predicted
- PTGIR (Prostacyclin receptor): listed by NicheNet v1; predicted
- PTH2R (Parathyroid hormone 2 receptor): listed by NicheNet v1; predicted
- QRFPR (Pyroglutamylated RF-amide peptide receptor): listed by NicheNet v1; predicted
- RAMP1 (Receptor activity-modifying protein 1): listed by NicheNet v1; predicted
- RXFP1 (Relaxin receptor 1): listed by NicheNet v1; predicted
- RXFP2 (Relaxin receptor 2): listed by NicheNet v1; predicted
- SCARB2 (Lysosome membrane protein 2): listed by NicheNet v1; predicted
- SCTR (Secretin receptor): listed by NicheNet v1; predicted
- TAAR1 (Trace amine-associated receptor 1): listed by NicheNet v1; predicted
- TACR1 (Substance-P receptor): listed by NicheNet v1; predicted
- TACR2 (Substance-K receptor): listed by NicheNet v1; predicted
- TACR3 (Neuromedin-K receptor): listed by NicheNet v1; predicted
- TBXA2R (Thromboxane A2 receptor): listed by NicheNet v1; predicted
- TFRC (Transferrin receptor protein 1): listed by NicheNet v1; predicted
- TRHR (Thyrotropin-releasing hormone receptor): listed by NicheNet v1; predicted
- UTS2R (Urotensin-2 receptor): listed by NicheNet v1; predicted
- VIPR2 (Vasoactive intestinal polypeptide receptor 2): listed by NicheNet v1; predicted
- XCR1 (Chemokine XC receptor 1): listed by NicheNet v1; predicted